Macrophage response to cpsA deletion
Mycobacterium tuberculosis is protected from NADPH oxidase and LC3-associated phagocytosis by the LCP protein CpsA. Stefan Köster, et al. Proc Natl Acad Sci U S A. 2017 Oct 10;114(41):E8711-E8720. PMC5642705, SF5

Macrophage response to ΔcpsA. (A) Transcriptional RNA-seq response of BMDMs infected with H37Rv or ΔcpsA for 4 h compared with uninfected macrophages. The expression levels of genes of the cytosolic access signature are shown. Data (mean ± SEM) are from three independent experiments. (B) KEGG pathway analysis revealed a significant difference (FDR <0.05) in the expression profile of macrophages infected with H37Rv compared with ΔcpsA. Genes are colored based upon their observed fold-changes from Limma-Voom. Genes with lower expression in ΔcpsA relative to H37Rv are shown in blue, and genes with higher expression in ΔcpsA relative to H37Rv are shown in orange. (C) Selected NF-κB–responsive genes are shown. Data show the mean ± SEM fold induction relative to uninfected controls. (D) Consistent with the transcriptional profiling, macrophages infected with the ΔcpsA mutant produce less IL-1β than WT-infected macrophages, as assayed by ELISA. *P ≤ 0.05, ***P ≤ 0.001; Student’s t test.

Possible Homo sapiens genes, matched automatically to the figure's text: IFNB1, IFIH1, MX2, IFIT1, IFI44, MX1, TRADD, FADD, DNA2, 100187907, ME1, TLR2, CD1E, CCL2, CXCL1, CCL4, CCL7, CCL22, CXCL2, CXCL3, IL1A
